Pathway figure: Survival of salivary gland cancer stem cells requires mTOR signaling
Paper: Survival of salivary gland cancer stem cells requires mTOR signaling. Nathalia P. Andrade, et al. Cell Death Dis. 2021 Jan;12(1):108. PMC7820616, F7
Possible Homo sapiens genes, matched automatically to the figure's text: MTOR, RICTOR, BMI1

Caption: As cancer stem-like cells exhibit constitutive activation of the mTOR pathway and are addicted to pro-survival signaling mediated by this pathway, effective inhibition of mTOR results in inhibition of Bmi-1 (self-renewal) and AKT activity. The net effect of these events is a decrease in the fraction of cancer stem-like cells in salivary gland mucoepidermoid carcinoma upon therapeutic inhibition of mTOR signaling.
